Relations of Homo sapiens SAMD9 in Comparative Toxicogenomics Database, through Pathway Commons
Gene-to-gene relations here were derived automatically, often by joining two papers through a shared chemical. They need not mean that one gene acts on the other.

SAMD9 has its expression controlled by INS [PMID 28628672].
SAMD9 has its state changed by AQP7 [PMID 11972053, 32406909]; AQP9 [PMID 11972053, 19341753, 32406909]; AS3MT [PMID 28537708, 32406909]; CTSL [PMID 23968587, 32406909]; GSTO1 [PMID 16930657, 32406909]; PNP [PMID 12928150, 19248796, 32406909]; SLCO1B1 [PMID 16479312, 32406909].
SAMD9 is affected by (-)-epigallocatechin 3-gallate [PMID 22079256]; 17beta-estradiol [PMID 19619570, 21185374, 31614463]; 2,3,7,8-tetrachlorodibenzodioxine [PMID 19619570, 21632981]; 3-isobutyl-1-methyl-7H-xanthine [PMID 28628672]; 4,4'-sulfonyldiphenol [PMID 28628672]; Arsenic [PMID 32525701]; Lactic Acid [PMID 30851411]; Licochalcone B [PMID 33647349]; N(alpha)-methyl-L-tryptophan [PMID 31054353]; S-(1,2-dichlorovinyl)-L-cysteine [PMID 35811015]; aflatoxin B1 [PMID 20106945]; all-trans-retinoic acid [PMID 23830798, 33167477]; arsenite(3-) [PMID 32406909]; avobenzone [PMID 31016361]; benzo[a]pyrene [PMID 22316170, 27901495, 32234424]; bisphenol A [PMID 31601247]; calcitriol [PMID 21592394]; chromium(6+) [PMID 30690063]; cisplatin [PMID 27392435]; clorgyline [PMID 19691856]; crocidolite asbestos [PMID 29523930]; cyclosporin A [PMID 20106945]; dexamethasone [PMID 28628672]; diallyl trisulfide [PMID 34995734]; doxorubicin [PMID 29803840].
SAMD9 is affected by fulvestrant [PMID 31601247]; indometacin [PMID 28628672]; irinotecan [PMID 18927307]; iron dichloride [PMID 35984750]; leflunomide [PMID 28988120]; lipopolysaccharide [PMID 28070326, 35811015]; nickel atom [PMID 23195993, 24768652, 25583101]; perfluorooctane-1-sulfonic acid [PMID 27153767]; perfluorooctanoic acid [PMID 37738295]; potassium chromate [PMID 22079256, 22714537]; progesterone [PMID 18070364]; propanal [PMID 26079696]; quercetin [PMID 19729006]; sodium arsenite [PMID 29319823]; sodium dodecyl sulfate [PMID 31734321]; temozolomide [PMID 31758290]; testosterone [PMID 21592394]; toluene [PMID 28245982]; triphenyl phosphate [PMID 35776891]; urethane [PMID 28818685].
SAMD9 is in a complex with G3BP1.